hp26695 (BioModels MODEL2404260001): Pentose phosphate pathway
Organism: an unnamed organism
12 reactions and 9 genes.
The model assigns no subsystems; reactions are grouped by the KEGG pathway of their KEGG reaction, so a group may be only a fragment of its pathway.

reaction | equation | compartment | EC | gene rule | PMID
6-phosphogluconolactonase | 6-phospho-D-glucono-1,5-lactone + H2O → 6-Phospho-D-gluconate + H+ | cytosol | 3.1.1.31 | pgl | -
6-phosphogluconate dehydratase | 6-Phospho-D-gluconate → 2-Dehydro-3-deoxy-D-gluconate 6-phosphate + H2O | cytosol | 4.2.1.12 | edd | -
2-dehydro-3-deoxy-phosphogluconate aldolase | 2-Dehydro-3-deoxy-D-gluconate 6-phosphate → Glyceraldehyde 3-phosphate + Pyruvate | cytosol | 4.1.2.-, 4.1.2.14 | HP1099 | -
Transketolase | D-Xylulose 5-phosphate + Alpha-D-Ribose 5-phosphate ⇌ Glyceraldehyde 3-phosphate + Sedoheptulose 7-phosphate | cytosol | 2.2.1.1 | HP1088 or tal | -
Phosphopentomutase | Alpha-D-Ribose 1-phosphate ⇌ Alpha-D-Ribose 5-phosphate | cytosol | 5.4.2.2, 5.4.2.7 | deoB | -
Phosphoribosylpyrophosphate synthetase | ATP C10H12N5O13P3 + Alpha-D-Ribose 5-phosphate ⇌ AMP + H+ + 5-Phospho-alpha-D-ribose 1-diphosphate | cytosol | 2.7.6.1 | prs | -
Ribose-5-phosphate isomerase | Alpha-D-Ribose 5-phosphate ⇌ D-Ribulose 5-phosphate | cytosol | 5.3.1.6 | HP0574 | -
Ribulose 5-phosphate 3-epimerase | D-Ribulose 5-phosphate ⇌ D-Xylulose 5-phosphate | cytosol | 5.1.3.1 | rpe | -
Phosphopentomutase 2 (deoxyribose) | 2-Deoxy-D-ribose 1-phosphate ⇌ 2-Deoxy-D-ribose 5-phosphate | cytosol | 5.4.2.7 | deoB | -
Deoxyribose-phosphate aldolase | 2-Deoxy-D-ribose 5-phosphate → Acetaldehyde + Glyceraldehyde 3-phosphate | cytosol | 4.1.2.4 | HP1099 | -
Deoxyribokinase | ATP C10H12N5O13P3 + Deoxyribose → 2-Deoxy-D-ribose 5-phosphate + ADP C10H12N5O10P2 + H+ | cytosol | 2.7.1.15 | - | -
Gluconokinase | ATP C10H12N5O13P3 + D-Gluconate → 6-Phospho-D-gluconate + ADP C10H12N5O10P2 + H+ | cytosol | 2.7.1.12 | - | -